# BifA BifA (bifA, PA4367); also called bifA

Organism: Pseudomonas aeruginosa PAO1
Location: Cytoplasmic Membrane
General function: single-species biofilm formation, negative regulation of single-species biofilm formation
Specific function: cyclic-guanylate-specific phosphodiesterase activity